Curated model of A. baumannii ATCC 19606 (BioModels MODEL2406250008): Porphyrin and chlorophyll metabolism; rn01110 Biosynthesis of secondary metabolites
Organism: Acinetobacter baumannii ATCC 19606 = CIP 70.34 = JCM 6841
1 reaction and 1 gene.

- Heme + H2O + trans,trans-Farnesyl diphosphate <-> Heme O + Diphosphate in the cytoplasm. protoheme IX farnesyltransferase (EC 2.5.1.-), encoded by PROKKA_02471.